Pathway: glycerophospholipid metabolism
Organism: Legionella pneumophila (strain Corby)

Class: Membrane lipid metabolism

Member: Glycerol-3-phosphate dehydrogenase [NAD(P)+], gene gpsA (LPC_1774), UniProt A5IEA7, EC 1.1.1.94
  dihydroxyacetone phosphate + NADH + H(+) => sn-glycerol 3-phosphate + NAD(+) [RHEA:11092]
  dihydroxyacetone phosphate + NADPH + H(+) => sn-glycerol 3-phosphate + NADP(+) [RHEA:11096]
  Location: Cytoplasm
  Function: Catalyzes the reduction of the glycolytic intermediate dihydroxyacetone phosphate (DHAP) to sn-glycerol 3-phosphate (G3P), the key precursor for phospholipid synthesis.
  Evidence for the pathway: by sequence model
